Pathway: L-proline biosynthesis
Organism: Vesicomyosocius okutanii subsp. Calyptogena okutanii (strain HA)

Class: Amino-acid biosynthesis

Sub-pathway: L-glutamate 5-semialdehyde from L-glutamate
Step 2 of 2: Gamma-glutamyl phosphate reductase, gene proA (COSY_0135), UniProt A5CXP4, EC 1.2.1.41
  L-glutamate 5-semialdehyde + phosphate + NADP(+) = L-glutamyl 5-phosphate + NADPH + H(+) [RHEA:19541]
  Location: Cytoplasm
  Evidence for the pathway: by sequence model
